Candidate Homo sapiens genes, from OCR of the figure and alias matching: CD247, ZAP70, SERPINF2, CFB, C5, CLEC4E, FLT3, RAC2, CTNND1, DOCK2, ITGB2, RAP1B, MASP2, JAK2, MAPK8, NFATC2, PIK3CD, PLCG2, WAS, RRAS2, PPP3R1, ITGB1, GNG12, CCR1, C1QB, C1QC, STAT3, ITGA1, ARRB2, VWF, LYN, CD79B, CFD, PRF1, HMCN2, CARD9, IRF4

Caption: Protein-protein interaction networks were analyzed among differentially abundant proteins. A total of 47 DEPs from 21 immune system-related pathways in the Cp96-vs-Np96 group with P-value <0.05 and Pearson >∣0.90∣are chosen for network display. The yellow nodes in the network represent the top 15 immune-related proteins based on Pearson correlation
Paper: Integrated analysis of proteome and transcriptome revealed changes in multiple signaling pathways involved in immunity in the northern snakehead (Channa argus) during Nocardia seriolae infection. Jian Teng, et al. Front Cell Infect Microbiol. 2024;14(NA). PMC11663741, F7
Pathway figure: Protein-protein interaction networks were analyzed among differentially abundant proteins
